Relations of Homo sapiens LINC02882 in Comparative Toxicogenomics Database, through Pathway Commons

LINC02882 is affected by bisphenol A [PMID 31601247]; fulvestrant [PMID 31601247].